Cholic Acid
Gallus gallus, Comparative Toxicogenomics Database, MeSH D019826

Cholic Acid results in increased expression of mRNA:
- ABCB11, CES1, CYP1A4, CYP3A37, SLCO1B3 (PMID 31830458)

Interactions in context:
- [T-2 Toxin co-treated with Cholic Acid] affects the expression of ABCB11 mRNA (PMID 31830458)
- [T-2 Toxin co-treated with Cholic Acid] affects the activity of CAT protein (PMID 31830458)
- [T-2 Toxin co-treated with Cholic Acid] affects the expression of CYP1A4 mRNA (PMID 31830458)
- [T-2 Toxin co-treated with Cholic Acid] affects the expression of CYP3A37 mRNA (PMID 31830458)
- [T-2 Toxin co-treated with Cholic Acid] affects the activity of GPT protein (PMID 31830458)
- [T-2 Toxin co-treated with Cholic Acid] affects the expression of SLCO1B3 mRNA (PMID 31830458)

Effects on cell and tissue processes:
- [T-2 Toxin co-treated with Cholic Acid] affects hydrogen peroxide biosynthetic process (PMID 31830458)
- [T-2 Toxin co-treated with Cholic Acid] affects L-aspartate:2-oxoglutarate aminotransferase activity, in Plasma (PMID 31830458)
- [T-2 Toxin co-treated with Cholic Acid] affects superoxide dismutase activity, in Liver (PMID 31830458)
